CMP-3-deoxy-D-manno-octulosonate biosynthesis in Pseudomonas fluorescens (strain SBW25)

Class: Nucleotide-sugar biosynthesis

Sub-pathway: CMP-3-deoxy-D-manno-octulosonate from 3-deoxy-D-manno-octulosonate and CTP
Step 1 of 1: 3-deoxy-manno-octulosonate cytidylyltransferase, gene kdsB (PFLU_3770), UniProt C3JY27, EC 2.7.7.38
  3-deoxy-alpha-D-manno-oct-2-ulosonate + CTP = CMP-3-deoxy-beta-D-manno-octulosonate + diphosphate [RHEA:23448]
  Location: Cytoplasm
  Function: Activates KDO (a required 8-carbon sugar) for incorporation into bacterial lipopolysaccharide in Gram-negative bacteria.
  Evidence for the pathway: by sequence model
